Reaction: S-adenosyl-L-homocysteine + 2 diphosphate + (-)-4'-methoxycyclopeptine + 2 H(+) + 2 AMP = S-adenosyl-L-methionine + O-methyl-L-tyrosine + anthranilate + 2 ATP
Mass and charge balanced.
Compounds:
- S-adenosyl-L-homocysteine (MNXM1102167; chebi:57856), C14H20N6O5S, charge 0, SMILES NC1=NC=NC2=C1N=CN2[C@@H]1O[C@H](CSCC[C@H]([NH3+])C(=O)[O-])[C@@H](O)[C@H]1O
- diphosphate (MNXM11; chebi:33019), HO7P2, charge -3, SMILES [H]OP(=O)([O-])OP(=O)([O-])[O-]
- (-)-4'-methoxycyclopeptine (MNXM164275; chebi:193537), C18H18N2O3, charge 0, SMILES COC1=CC=C(C[C@H]2C(=O)NC3=C(C=CC=C3)C(=O)N2C)C=C1
- H(+) (MNXM1; mnx:PROTON), H, charge 1, SMILES [H+]
- AMP (MNXM728294; chebi:456215), C10H12N5O7P, charge -2, SMILES NC1=NC=NC2=C1N=CN2[C@@H]1O[C@H](COP(=O)([O-])[O-])[C@@H](O)[C@H]1O
- S-adenosyl-L-methionine (MNXM1363767; chebi:59789), C15H23N6O5S, charge 1, SMILES C[S+](CC[C@H]([NH3+])C(=O)[O-])C[C@H]1O[C@@H](N2C=NC3=C2N=CN=C3N)[C@H](O)[C@@H]1O
- O-methyl-L-tyrosine (MNXM168726; chebi:193554), C10H13NO3, charge 0, SMILES COC1=CC=C(C[C@H]([NH3+])C(=O)[O-])C=C1
- anthranilate (MNXM188; chebi:16567), C7H6NO2, charge -1, SMILES NC1=C(C(=O)[O-])C=CC=C1
- ATP (MNXM3; chebi:30616), C10H12N5O13P3, charge -4, SMILES NC1=NC=NC2=C1N=CN2[C@@H]1O[C@H](COP(=O)([O-])OP(=O)([O-])OP(=O)([O-])[O-])[C@@H](O)[C@H]1O

The same reaction in each source database:
- MetaCyc: S-adenosyl-L-methionine + anthranilate + O-methyl-L-tyrosine + 2 ATP => 4'-methoxycyclopeptine + 2 AMP + 2 diphosphate + S-adenosyl-L-homocysteine + 2 H+
- Rhea: O-methyl-L-tyrosine + anthranilate + S-adenosyl-L-methionine + 2 ATP = (-)-4'-methoxycyclopeptine + 2 AMP + S-adenosyl-L-homocysteine + 2 diphosphate + 2 H(+)
- ModelSEED: 2 ATP + S-Adenosyl-L-methionine + Anthranilate + 4-methoxy-L-phenylalanine = 2 PPi + 2 AMP + S-Adenosyl-homocysteine + 4 H+ + 4'-methoxycyclopeptin

Names: 4'-methylcyclopenin synthetase; cyclopeptine synthase
EC numbers: 6.3.2.40 (cyclopeptine synthase)
Source identifiers: MetaCyc RXN-16979, Rhea 74487, ModelSEED rxn47177
MetaNetX MNXR120552
